Cyp26a1: innate immunity interactions
Curated in InnateDB. Organism: Mus musculus.

Rarg interacts with Cyp26a1 (physical association; Cyp26a1 dna). chromatin immunoprecipitation assay, embryo, PMID 25251699